Subunit: ACAD11
Organism: Homo sapiens

Complexes listed under this subunit:
- ACAD11 x2 [PDB; PDB:2wbi]